MNXR185125: reaction in the MetaNetX namespace

Reaction: G-5-prime-PP-5-prime-DNA + BCCP-monomers = N(epsilon)-GMP-L-lysine residue + 3 H(+) + 5-Phospho-terminated-DNAs
Mass and charge balanced.
Compounds:
- G-5-prime-PP-5-prime-DNA (MNXM1101012; seedM:cpd36356), C15H19N5O16P3*2, charge -3, SMILES [*]OP(=O)([O-])O[C@H]1C[C@H]([*])O[C@@H]1COP(=O)([O-])OP(=O)([O-])OC[C@H]1O[C@@H](N2C=NC3=C2N=C(N)NC3=O)[C@H](O)[C@@H]1O
- BCCP-monomers (MNXM16230; seedM:cpd22422), C6H14N2O*2, charge 2, SMILES [*][NH2+][C@@H](CCCC[NH3+])C([*])=O
- N(epsilon)-GMP-L-lysine residue (MNXM1101106; chebi:138294), C16H23N7O8P*2, charge -1, SMILES [*]N[C@@H](CCCCNP(=O)([O-])OC[C@H]1O[C@@H](N2C=NC3=C2N=C(N)NC3=O)[C@H](O)[C@@H]1O)C([*])=O
- H(+) (MNXM1; mnx:PROTON), H, charge 1, SMILES [H+]
- 5-Phospho-terminated-DNAs (MNXM488482; seedM:cpd22159), C5H7O9P2*2, charge -3, SMILES [*]OP(=O)([O-])O[C@H]1C[C@H]([*])O[C@@H]1COP(=O)([O-])[O-]

The same reaction in each source database:
- ModelSEED rxn43393: 2 H+ + 5-Phospho-terminated-DNAs + DNA-Ligase-L-lysine-guanylate = BCCP-monomers + G-5-prime-PP-5-prime-DNA
